Reaction: NAD+ + (2-Naphthyl)methyl-myo-inositol <-> Unknown + NADH + H+ (SABIO-RK)

Bacillus subtilis: inositol 2-dehydrogenase (EC 1.1.1.18), iolG (P26935). Source: Probing the promiscuous active site of myo-inositol dehydrogenase using synthetic substrates, homology modeling, and active site modification (PMID 17539607).
  - NAD+ + (2-Naphthyl)methyl-myo-inositol => Unknown + H+ + NADH; rate law Michaelis-Menten; recombinant; pH 9, 25 °C; Km((2-Naphthyl)methyl-myo-inositol) 0.018 ± 0.003 M, Vmax 1.5e-05 ± 1.667e-06 mol s^-1 g^-1, concentration(NAD+) 0.0005 M